Organism: Homo sapiens

Causal relations, from stimulus to outcome:
- FLT3 (Receptor-type tyrosine-protein kinase FLT3) [receptor] up-regulates the activity of RUNX1 [nuclear factor] (indirect).
  Evidence (PMID 28213513; Homo sapiens): Our finding that RUNX1 protein levels are dependent on FLT3-ITD signaling in AML cells and that, together, they synergize to generate AML. […]Our work demonstrated that Tyr phosphorylation within the ID region of RUNX1 is critical for its oncogenic potential,
- FLT3 [receptor] represses the expression of CEBPA [nuclear factor] by transcriptional regulation (indirect).
  Evidence (PMID 16146838; Homo sapiens): Oncogenic mutations of Flt3 also result in the activation of aberrant signaling pathways, including strong activation of STAT5, induction of STAT target genes, and repression of myeloid transcription factors c/EBP-3 and Pu.1.
- FLT3 [receptor] up-regulates the activity of PTPN11 by binding; regulator modified by phosphorylation:Tyr599.
  Evidence (PMID 16684964; Mus musculus, 32D cell): Y599 was additionally found to interact with the protein tyrosine phosphatase SHP2 in a phosphorylation-dependent manner. As Y599F-Flt3-32D was unable to associate with and to phosphorylate SHP2 and since silencing of SHP2 in WT-Flt3-expressing cells mimicked the Y599F-Flt3 phenotype, we hypothesize that recruitment of SHP2 to pY599 contributes to FL-mediated Erk activation and proliferation.
- RAD21 (Double-strand-break repair protein rad21 homolog) represses the expression of RUNX1 [nuclear factor] by transcriptional regulation.
  Evidence (PMID 24321385; Homo sapiens): We observed that depletion of RAD21 (but not CTCF) enhanced RUNX1 transcription in human HL-60 myelocytic leukemia cells
- NPM1 (Nucleophosmin) up-regulates the activity of CDKN2A by binding.
  Evidence (PMID 16199867; Mus musculus): The Arf-NPM interaction seems to be critical in regulating the stability of both proteins. Arf, in fact, induces polyubiquitination and degradation of NPM and inhibits its effects on ribogenesis (18). NPM, instead, protects Arf from degradation and, surprisingly, antagonizes its ability to inhibit cell division
- NPM1 up-regulates the quantity of FBXW7 by binding.
  Evidence (PMID 18625840; Mus musculus, MEF cell): We report here that NPM regulates turnover of the c-Myc oncoprotein by acting on the F-box protein Fbw7 , a component of the E3 ligase complex involved in the ubiquitination and proteasome degradation of c-Myc. NPM was required for nucleolar localization and stabili- zation of Fbw7
- IDH2 (Isocitrate dehydrogenase [NADP], mitochondrial) up-regulates the quantity of 2-oxoglutarate(2-) (small molecule) by chemical modification.
  Evidence (PMID 29090344; Homo sapiens): Two of the most commonly mutated genes in AML encode for two isoforms of isocitrate dehydrogenase (IDH), IDH1 and IDH2. IDH1 and IDH2 are two isoforms of isocitrate dehydrogenase that perform crucial roles in cellular metabolism. Somatic mutations in either of these two genes impart a neomorphic enzymatic activity upon the encoded enzymes resulting in the ability to convert α-ketoglutarate (αKG) into the oncometabolite R2-hydroxyglutarate (R2-HG), which can competitively inhibit multiple αKG-dependent dioxygenases.
- AMPK (complex: PRKAB2, PRKAG1, PRKAA2, PRKAA1, PRKAG3, PRKAG2, PRKAB1) stabilizes TET2 by phosphorylation at Ser99 (GGIKRTVsEPSLSGLL).
  Evidence (PMID 30022161; Homo sapiens, peripheral blood mononuclear cell): We identify the tumour suppressor TET2 as a substrate of the AMP-activated kinase (AMPK), which phosphorylates TET2 at serine 99, thereby stabilizing the tumour suppressor. Increased glucose levels impede AMPK-mediated phosphorylation at serine 99, which results in the destabilization of TET2 followed by dysregulation of both 5-hydroxymethylcytosine (5hmC) and the tumour suppressive function of TET2 in vitro and in vivo
- AMPK (complex) up-regulates the activity of TET2 by phosphorylation.
  Evidence (PMID 31900833; Homo sapiens, U-937 cell): Inactivation of AMPK suppressed the expression of ten-eleven translocation methylcytosine dioxygenase 2 (TET2) in tumor cells. Compound C-induced AMPK suppression causes downregulation TET2 and FOXP3 expression, leading to death of parental and HQ-selected U937 cells. These results confirm the connection of AMPK with the TET2–FOXP3 axis in modulating the survival of AML cells and suggest that suppression of the AMPK–TET2–FOXP3 axis suppresses the progression of AML and HQ-induced malignant transformation of AML cells.
- AMPK (complex) up-regulates the activity of FOXO (protein family) [nuclear factor] by phosphorylation at Ser399 (DNITLPPsQPSPTGG).
  Evidence (PMID 17711846; Homo sapiens, HEK-293 cell): Phosphorylation by AMPK leads to the activtion of FOXO3 transcriptional activity without affecting FOXO3 subcellular localization.
- AKT (protein family: AKT1, AKT2, AKT3) down-regulates the activity of FOXO (protein family) [nuclear factor] by phosphorylation at Ser253 (APRRRAVsMDNSNKY).
  Evidence (PMID 19188143; Homo sapiens, breast cancer cell, prostate gland cancer cell, leukemia cell, glioblastoma cell): Akt-dependent phosphorylation of foxo3a (thr32, ser253, and ser315 for human foxo3) enhances foxo3a/14?3?3 Interaction and promotes foxo3a nuclear export to the cytoplasm, resulting in the repression of foxo3a transcriptional function
- AKT (protein family) down-regulates BRAF by phosphorylation at Ser364 (FGQRDRSsSAPNVHI).
  Evidence (PMID 10869359; Homo sapiens): We show that phosphorylation of b-raf by akt occurs at multiple residues within its amino terminal regulatory domain, at both the conserved and unique phosphorylation sites. Akt phosphorylated b-raf on s364 and s428 to inactivate its kinase activity b-raf contains three akt consensus sites, table i. One site, ser364 is conserved with c-raf;however, two sites, ser428 and thr439, are unique to b-raf
- 2-oxoglutarate(2-) (small molecule) up-regulates the activity of TET2 by binding.
  Evidence (PMID 25699704; Homo sapiens): A second group of AML patients (15%–33% of all cases) harbor mutations in either the isocitrate dehydrogenase (IDH) 1 or 2 gene (Shih et al., 2012). These enzymes produce α-ketoglutarate (α-KG), which is required for TET activity.
- BRAF (Serine/threonine-protein kinase B-raf) up-regulates the activity of MEK1/2 (protein family) by phosphorylation.
  Evidence (PMID 21900390; Homo sapiens): BRAFV600E has been shown to initiate thyroid follicular cell transformation. The BRAFV600E mutation disrupts the hydrophobic interaction, enabling the BRAF kinase to fold into a catalytically active formation, resulting in an almost 500-fold increase in kinase activity. Mutant BRAF can dimerize and activate MEK without Ras activation.
- PTPN11 (Tyrosine-protein phosphatase non-receptor type 11) up-regulates the activity of NRAS by dephosphorylation at Tyr32 (QNHFVDEyDPTIEDS).
  Evidence (PMID 26617336; Homo sapiens, HEK-293 cell): Here we identify SHP2 as the ubiquitously expressed tyrosine phosphatase that preferentially binds to and dephosphorylates Ras to increase its association with Raf and activate downstream proliferative Ras/ERK/MAPK signalling.
- TET2 (Methylcytosine dioxygenase TET2) up-regulates the activity of WT1 [nuclear factor] by binding.
  Evidence (PMID 25601757; Homo sapiens, KG-1 cell, HL-60 cell): In this study, we demonstrate that WT1 binds directly to TET2 and recruits TET2 to specific genomic sites to regulate the expression of WT1 target genes.
- CDKN2A (Tumor suppressor ARF) down-regulates the activity of MDM2 by relocalization.
  Evidence (PMID 23416275; Homo sapiens): We propose that p14(arf) increases the binding of p53-mdm2 complexes to chromatin, thereby limiting the access of protein deacetylases to p53.
- FBXW7 (F-box/WD repeat-containing protein 7) destabilizes MYC [nuclear factor] by ubiquitination; target modified by phosphorylation:Ser62.
  Evidence (PMID 15103331; Homo sapiens, HEK-293 cell): We now show that the F-box protein Fbw7 interacts with and thereby destabilizes c-Myc in a manner dependent on phosphorylation of MB1
- CEBPA (CCAAT/enhancer-binding protein alpha) [nuclear factor] represses the expression of MYC [nuclear factor] by transcriptional regulation (indirect).
  Evidence (PMID 12032779; Homo sapiens): Several different transcription factors have been implicated in the down-regulation of c-myc expression during differentiation, including C/EBPalpha, CTCF, BLIMP-1, and RFX1.
- CEBPA [nuclear factor] up-regulates Differentiation (phenotype) (indirect).
  Evidence (PMID 16319681; Homo sapiens, myeloid progenitor cell): The transcription factor C/EBPalpha controls differentiation and proliferation in normal granulopoiesis in a stage-specific manner. Loss of C/EBPalpha function in myeloid cells in vitro and in vivo leads to a block to myeloid differentiation similar to that which is observed in malignant cells from patients with acute myeloid leukemia. The finding of C/EBPalpha alterations in subgroups of acute myeloid leukemia patients suggests a direct link between critically decreased C/EBPalpha function and the development of the disorder.
- RUNX1 (Runt-related transcription factor 1) [nuclear factor] represses the expression of MYC [nuclear factor] by transcriptional regulation.
  Evidence (PMID 29958106; Homo sapiens): RUNX1 represses MYC expression through direct binding at three downstream enhancer elements
- RUNX1 [nuclear factor] up-regulates Differentiation (phenotype) (indirect).
  Evidence (PMID 19334039; Homo sapiens): AML1/RUNX1 mutants play a central role in the pathogenesis of MDS/AML. Both AML1 mutants are initiating factors for MDS-genesis by inhibiting differentiation of hematopoietic stem cells, and Ni-type mutant requires acquisition of proliferation ability.
- FOXO (protein family: FOXO6, FOXO3, FOXO4, FOXO1) [nuclear factor] down-regulates Proliferation (phenotype) (indirect).
  Evidence (PMID 14976264; Homo sapiens, HEK-293 cell): Sirt1 increased foxo3's ability to induce cell cycle arrest and resistance to oxidative stress
- FOXO (protein family) [nuclear factor] increases the expression of IDH1 by transcriptional regulation.
  Evidence (PMID 25648147; Homo sapiens): We identify FOXOs as transcriptional activators of IDH1. FOXOs promote IDH1 expression and thereby maintain the cytosolic levels of α-ketoglutarate and NADPH.
- IDH1 (Isocitrate dehydrogenase [NADP] cytoplasmic) up-regulates the quantity of 2-oxoglutarate(2-) (small molecule) by chemical modification.
  Evidence (PMID 29090344; Homo sapiens): Two of the most commonly mutated genes in AML encode for two isoforms of isocitrate dehydrogenase (IDH), IDH1 and IDH2. IDH1 and IDH2 are two isoforms of isocitrate dehydrogenase that perform crucial roles in cellular metabolism. Somatic mutations in either of these two genes impart a neomorphic enzymatic activity upon the encoded enzymes resulting in the ability to convert α-ketoglutarate (αKG) into the oncometabolite R2-hydroxyglutarate (R2-HG), which can competitively inhibit multiple αKG-dependent dioxygenases.
- NRAS (GTPase NRas) up-regulates the activity of BRAF by binding.
  Evidence (PMID 21779497; Homo sapiens): The raf family of proteins (raf-1, a-raf, and b-raf) is serine/threonine kinases that bind to the effector region of ras-gtp, thus inducing translocation of the protein to the plasma membrane. Once there, raf proteins are activated and phosphorylated by different protein kinases.
- MDM2 (E3 ubiquitin-protein ligase Mdm2) destabilizes TP53 [nuclear factor] by ubiquitination.
  Evidence (PMID 23150757; Homo sapiens): Dual Roles of MDM2 in the Regulation of p53: Ubiquitination Dependent and Ubiquitination Independent Mechanisms of MDM2 Repression of p53 Activity
  Evidence (PMID 10935507; Homo sapiens): Many posttranslational modifications of p53, such as phosphorylation, dephosphorylation, acetylation and ribosylation, have been shown to occur following cellular stress. Some of these modifications may activate the p53 protein, interfere with MDM2 binding and/or dictate cellular localization of p53.
  Evidence (PMID 22337874; Homo sapiens): The E3 ubiquitin ligase, MDM2, uses a dual-site mechanism to ubiquitinate and degrade the tumor suppressor protein p53, involving interactions with the N-terminal hydrophobic pocket and the acidic domain of MDM2.
- MEK1/2 (protein family: MAP2K2, MAP2K1) up-regulates ERK1/2 (protein family) by phosphorylation.
  Evidence (PMID 11971971; Homo sapiens): Mapk1 is phosphorylated by map2k1/mek1 and map2k2/mek2 on thr-185 and tyr-187 in response to external stimuli like insulin or ngf. Both phosphorylations are required for activity.
- MYC (Myc proto-oncogene protein) [nuclear factor] up-regulates Proliferation (phenotype) (indirect).
  Evidence (PMID 9552384; Homo sapiens): C-myc has emerged as one of the central regulators of mammalian cell proliferation.
- MYC [nuclear factor] represses the expression of CDKN2A by transcriptional regulation.
  Evidence (PMID 12835716; Homo sapiens): C-myc also directly represses transcription of cdk kinase inhibitors including p27kip1, p21cip1, p15ink4b and p16ink4a
- WT1 (Wilms tumor protein) [nuclear factor] down-regulates Proliferation (phenotype) (indirect).
  Evidence (PMID 25601757; Homo sapiens, HL-60 cell): Cell proliferation was stimulated by the knockdown of either TET2 or WT1 gene in KG-1 cells, but not additively by the co-depletion of both genes. Collectively, these results suggest that TET2 and WT1 function in the same pathway to inhibit leukemia cell proliferation and colony formation.
- CDKN2A (Cyclin-dependent kinase inhibitor 2A) down-regulates Proliferation (phenotype) (indirect).
  Evidence (PMID 7972006; Homo sapiens, carcinoma cell): Transfection of the p16INK4 cDNA expression vector into carcinoma cells inhibits their colony-forming efficiency and the p16INK4 expressing cells are selected against with continued passage in vitro. These results are consistent with the hypothesis that p16INK4 is a tumor-suppressor protein and that genetic and epigenetic abnormalities in genes controlling the G1 checkpoint can lead to both escape from senescence and cancer formation.
- ERK1/2 (protein family: MAPK3, MAPK1) stabilizes MYC [nuclear factor] by phosphorylation at Ser62 (LLPTPPLsPSRRSGL).
  Evidence (PMID 11018017; Rattus norvegicus, embryonic fibroblast): Phosphorylation of Ser 62 is required for Ras-induced stabilization of Myc, likely mediated through the action of ERK.
- ERK1/2 (protein family) stabilizes BCL2 by phosphorylation at Ser87 (AAAGPALsPVPPVVH).
  Evidence (PMID 10669763; Homo sapiens, HeLa cell): The results of this study reveal the following novel findings: destruction of the three putative MAP kinase sites at positions 56, 74, and 87 results in ubiquitination and subsequent degradation of the protein. Progressive inactivation of these MAP kinase sites revealed that Bcl-2 stability is mainly regulated by phosphorylation at Thr74 and Ser87, with Ser87 phosphorylation playing a predominant role. TNF-α or the MAP kinase-specific inhibitor PD98059 diminishes Ser87 phosphorylation of Bcl-2 in vivo, while activated ERK2 induces phosphorylation of Bcl-2 in vivo and in vitro.
- TP53 (Cellular tumor antigen p53) [nuclear factor] increases the expression of MDM2 by transcriptional regulation (indirect).
  Evidence (PMID 7958853; Mus musculus): The p53 tumor suppressor protein trans-activates mdm2 itself, which is therefore considered a component of a p53 negative feedback loop.
- TP53 [nuclear factor] down-regulates Proliferation (phenotype) (indirect).
  Evidence (PMID 7667317; Homo sapiens, fibroblast): P53 controls both the G2/M and the G1 cell cycle checkpoints and mediates reversible growth arrest in human fibroblasts
- TP53 [nuclear factor] up-regulates Apoptosis (phenotype) (indirect).
  Evidence (PMID 24212651; Homo sapiens): P53 is a nuclear transcription factor with a pro-apoptotic function
- TP53 [nuclear factor] down-regulates the activity of BCL2 by binding.
  Evidence (PMID 19007744; Homo sapiens; Cytosolic p53): Mechanistic insights into the mitochondrial function of wtp53 came when it was realized that mitochondrially translocated p53 interacts directly with members of the Bcl-2 family, which are central in governing the induction of mitochondrial outer membrane permeabilization. In response to stress, wtp53 interacts with and neutralizes the anti-apoptotic members Bcl-xL and Bcl-2. This interaction stimulates MOMP and subsequent apoptosis
- BCL2 (Apoptosis regulator Bcl-2) down-regulates Apoptosis (phenotype) (indirect).
  Evidence (PMID 1286168; Homo sapiens): Bcl-2 functions to inhibit apoptosis in a variety of in vitro and in vivo experiments, suggesting interference with a central mechanism of apoptosis

Genes: AKT1, AKT2, AKT3, BCL2, BRAF, CDKN2A, CEBPA, FBXW7, FLT3, FOXO1, FOXO3, FOXO4, FOXO6, IDH1, IDH2, MAP2K1, MAP2K2, MAPK1, MAPK3, MDM2, MYC, NPM1, NRAS, PRKAA1, PRKAA2, PRKAB1, PRKAB2, PRKAG1, PRKAG2, PRKAG3, PTPN11, RAD21, RUNX1, TET2, TP53, WT1

Pathway: NPM1_new
SIGNOR pathway: SIGNOR-NPM1_new